A drug

[Properties]
  Formula: C15H10NO3. Na. H2O
  Exact mass: 293.0664
  Mol weight: 293.25

[Efficacy]
  Platelet aggregation inhibitor, Thromboxane A2 (TXA2) synthase inhibitor

[Targets]
  TBXAS1 (CYP5A1)

[Pathways of the targets]
  Arachidonic acid metabolism (hsa00590)
  Platelet activation (hsa04611)

[Class]
  Blood modifier agent
  DG01950  Antithrombotic agent
  DG01712  Antiplatelet agent
  DG01516  Thromboxane A2 synthase inhibitor

This drug is Furegrelate sodium (USAN).
KEGG drug D04276

[Classification]
  Drug groups > Blood modifier agent > DG01950  Antithrombotic agent > DG01712  Antiplatelet agent > DG01516  Thromboxane A2 synthase inhibitor
  Target-based classification of drugs > Enzymes > Isomerases (EC5) > Thromboxane-A synthase > TBXAS1 (CYP5A1)

[Cross-references]
  CAS: 87463-91-0
  PubChem: 47206210
  LigandBox: D04276
